MNXR178153: Glycerol-3-phosphate dehydrogenase

Reaction: a reduced two electron carrier (MNXM36) + dihydroxyacetone phosphate (MNXM77) = sn-glycerol 3-phosphate (MNXM66) + Acceptor (MNXM8975)
Not balanced or not checked.
Compounds:
- a reduced two electron carrier (MNXM36; metacycM:Donor-H2), H4*, charge 0, SMILES [H][*]([H])([H])[H]
- dihydroxyacetone phosphate (MNXM77; chebi:57642), C3H5O6P, charge -2, SMILES O=C(CO)COP(=O)([O-])[O-]
- sn-glycerol 3-phosphate (MNXM66; chebi:57597), C3H7O6P, charge -2, SMILES O=P([O-])([O-])OC[C@H](O)CO
- Acceptor (MNXM8975; keggC:C00028)
EC numbers: 1.1.99.5 (Transferred entry: 1.1.5.3)

The same reaction in each source database:
- ModelSEED rxn27905 (Glycerol-3-phosphate dehydrogenase; GLYCEROL-3-PHOSPHATE-DEHYDROGENASE-RXN.c): Glycerol-3-phosphate + Acceptor = Glycerone-phosphate + Donor-H2
- ModelSEED rxn27907 (Glycerol-3-phosphate dehydrogenase; GLYCEROL-3-PHOSPHATE-DEHYDROGENASE-RXN.m): Glycerol-3-phosphate + Acceptor = Glycerone-phosphate + Donor-H2
- ModelSEED rxn37684 (Glycerol-3-phosphate dehydrogenase; GLYCEROL-3-PHOSPHATE-DEHYDROGENASE-RXN.d): Glycerol-3-phosphate + Acceptor = Glycerone-phosphate + Donor-H2
